Organism: Aspergillus flavipes CNL-338
Core enzymes: NRPS, NRPS, NRPS

Genes, in cluster order
- plmA (WBQ01555.1; 1364 aa, -): nonribosomal peptide synthetase PlmA
- plmB (WBQ01554.1; 591 aa, +): glucose-methanol-choline family oxidoreductase PlmB
- plmC (WBQ01556.1; 249 aa, -): GTP cyclohydrolase PlmC
- plmD (WBQ01557.1; 242 aa, +): deaminase PlmD
- plmE (WBQ01562.1; 487 aa, +): aldehyde dehydrogenase PlmE
- plmF (WBQ01563.1; 446 aa, -): FAD-linked oxidoreductase PlmF
- plmG (WBQ01564.1; 313 aa, +): aldolase PlmG
- plmH (WBQ01561.1; 244 aa, +): methyltransferase PlmH
- plmI (WBQ01560.1; 257 aa, +): methyltransferase PlmI
- plmJ (WBQ01559.1; 2377 aa, -): nonribosomal peptide synthetase PlmJ
- plmK (WBQ01558.1; 1313 aa, +): nonribosomal peptide synthetase PlmK

References: PMID 37799585, doi:10.1039/d3cb00088e

The cluster makes penilumamide A (FunBGCs FBGC00410).